Reaction class: O1a-O2b:*-P1b:R-R
KEGG reaction class RC00338 (atom-type changes at the reaction centre, the different atoms and the matched atoms)

[Substrate-product pairs]
Alcohol / Orthophosphoric monoester
Alcohol / Glycerophosphodiester
Monoterpenol / Monoterpenyl diphosphate

[Reactions]
Orthophosphoric monoester + H2O <=> Alcohol + Orthophosphate (R00626)
Glycerophosphodiester + H2O <=> Alcohol + sn-Glycerol 3-phosphate (R00857)
Monoterpenyl diphosphate + H2O <=> Monoterpenol + Diphosphate (R03016)
